Reaction: 3 H2 (MNXM1108018) + 26 H(+) (MNXM1) + 40 ADP (MNXM40333) + 12 Oxidized-ferredoxins (MNXM588581) + 2 NH4(+) (MNXM729302) + 40 phosphate (MNXM9) = 40 ATP (MNXM3) + N2 (MNXM51036) + 12 Reduced-ferredoxins (MNXM681091) + 40 H2O (WATER)
Mass and charge balanced.

The same reaction in each source database:
- ModelSEED: 40 H2O + 40 ATP + N2 + 12 Reduced-ferredoxins = 40 ADP + 40 Phosphate + 2 NH3 + 26 H+ + 3 H2 + 12 Oxidized-ferredoxins

Names: vanadium-dependent nitrogenase
EC numbers: 1.18.6.2 (vanadium-dependent nitrogenase)
Source identifiers: ModelSEED rxn41598
MetaNetX MNXR184138
